Chorismate biosynthesis in Escherichia coli (strain K12 / DH10B)

Class: Metabolic intermediate biosynthesis

Sub-pathway: chorismate from D-erythrose 4-phosphate and phosphoenolpyruvate
Step 2 of 7: 3-dehydroquinate synthase, gene aroB (ECDH10B_3564), UniProt B1X736, EC 4.2.3.4
  7-phospho-2-dehydro-3-deoxy-D-arabino-heptonate = 3-dehydroquinate + phosphate [RHEA:21968]
  Cofactors: Co(2+), Zn(2+), NAD(+)
  Location: Cytoplasm
  Evidence for the pathway: by sequence model
Step 3 of 7: 3-dehydroquinate dehydratase, gene aroD (ECDH10B_1829), UniProt B1XG01, EC 4.2.1.10
  3-dehydroquinate = 3-dehydroshikimate + H2O [RHEA:21096]
  Function: Involved in the third step of the chorismate pathway, which leads to the biosynthesis of aromatic amino acids. Catalyzes the cis-dehydration of 3-dehydroquinate (DHQ) and introduces the first double bond of the aromatic ring to yield 3-dehydroshikimate.
  Evidence for the pathway: by sequence model
Step 4 of 7: Shikimate dehydrogenase (NADP(+)), gene aroE (ECDH10B_3456), UniProt B1X6D4, EC 1.1.1.25
  shikimate + NADP(+) = 3-dehydroshikimate + NADPH + H(+) [RHEA:17737]
  Evidence for the pathway: by sequence model
Step 4 of 7: Quinate/shikimate dehydrogenase, gene ydiB (ECDH10B_1828), UniProt B1XG00, EC 1.1.1.282
  L-quinate + NAD(+) = 3-dehydroquinate + NADH + H(+) [RHEA:22364]
  L-quinate + NADP(+) = 3-dehydroquinate + NADPH + H(+) [RHEA:18425]
  shikimate + NADP(+) = 3-dehydroshikimate + NADPH + H(+) [RHEA:17737]
  shikimate + NAD(+) = 3-dehydroshikimate + NADH + H(+) [RHEA:17741]
  Function: The actual biological function of YdiB remains unclear, nor is it known whether 3-dehydroshikimate or quinate represents the natural substrate. Catalyzes the reversible NAD-dependent reduction of both 3-dehydroshikimate (DHSA) and 3-dehydroquinate to yield shikimate (SA) and quinate, respectively. It can use both NAD or NADP for catalysis, however it has higher catalytic efficiency with NAD.
  Evidence for the pathway: by sequence model
Step 5 of 7: Shikimate kinase 1, gene aroK (ECDH10B_3565), UniProt B1X737, EC 2.7.1.71
  shikimate + ATP = 3-phosphoshikimate + ADP + H(+) [RHEA:13121]
  Cofactors: Mg(2+)
  Location: Cytoplasm
  Evidence for the pathway: by sequence model
Step 5 of 7: Shikimate kinase 2, gene aroL (ECDH10B_0345), UniProt B1XEX7, EC 2.7.1.71
  shikimate + ATP = 3-phosphoshikimate + ADP + H(+) [RHEA:13121]
  Cofactors: Mg(2+)
  Location: Cytoplasm
  Function: Catalyzes the specific phosphorylation of the 3-hydroxyl group of shikimic acid using ATP as a cosubstrate.
  Evidence for the pathway: by sequence model
Step 6 of 7: 3-phosphoshikimate 1-carboxyvinyltransferase, gene aroA (ECDH10B_0978), UniProt B1X848, EC 2.5.1.19
  3-phosphoshikimate + phosphoenolpyruvate => 5-O-(1-carboxyvinyl)-3-phosphoshikimate + phosphate [RHEA:21256]
  Location: Cytoplasm
  Function: Catalyzes the transfer of the enolpyruvyl moiety of phosphoenolpyruvate (PEP) to the 5-hydroxyl of shikimate-3-phosphate (S3P) to produce enolpyruvyl shikimate-3-phosphate and inorganic phosphate.
  Evidence for the pathway: by sequence model
Step 7 of 7: Chorismate synthase, gene aroC (ECDH10B_2491), UniProt B1X9K2, EC 4.2.3.5
  5-O-(1-carboxyvinyl)-3-phosphoshikimate = chorismate + phosphate [RHEA:21020]
  Cofactors: FMNH2
  Function: Catalyzes the anti-1,4-elimination of the C-3 phosphate and the C-6 proR hydrogen from 5-enolpyruvylshikimate-3-phosphate (EPSP) to yield chorismate, which is the branch point compound that serves as the starting substrate for the three terminal pathways of aromatic amino acid biosynthesis. This reaction introduces a second double bond into the aromatic ring system.
  Evidence for the pathway: by sequence model
